A biochemical reaction

Equation:
8-Oxo-dGTP + H2O <=> 8-Oxo-dGMP + Diphosphate

Compounds:
* H2O (C00001, H2O)
* Diphosphate (C00013, H4P2O7)
* 8-Oxo-dGTP (C19967, C10H16N5O14P3)
* 8-Oxo-dGMP (C19968, C10H14N5O8P)

Substrate-product pairs:
* 8-Oxo-dGTP / 8-Oxo-dGMP (RC00002)

This reaction is 8-oxo-dGTP diphosphohydrolase.
KEGG reaction R09832

Enzymes:
* 8-oxo-dGTP diphosphatase (EC 3.6.1.55)

Cross-references:
* RHEA: 31578
